Complex: Phosphatidylinositol 3-kinase complex class IA, p110beta/p50alpha
Organism: Homo sapiens
Complex Portal accession: CPX-5972
Assembly: heterodimer

Uses 1-phosphatidyl-1D-myo-inositol 4,5-bisphosphate/PI(4,5)P2 (CHEBI:18348) as a substrate to generate the product 1-phosphatidyl-1D-myo-inositol 3,4,5-trisphosphate/PI(3,4,5)P3 (CHEBI:16618) which initiates major signaling pathways downstream. Performs a central role in cellular signaling, mediating responses to growth factors and extracellular stimuli. This variant is found to be ubiquitously expressed in human cells.

Properties: PI3Ks are divided into 3 classes based on sequence homology between catalytic subunits and substrate specificity. The class I PI3Ks are further subdivided into two subclasses based on their regulatory subunits, with class IA consisting of three catalytic subunits (p110alpha (PIK3CA), beta(PIK3CB), and delta(PIK3CD)) which associate as obligate heterodimers with one of five different regulatory subunits (p85alpha (PIK3R1), p55alpha(PIK3R1), p50alpha(PIK3R1), p85beta(PIK3R2), and p55gamma(PIK3R3)) collectively referred to as p85, while the class IB consists of a single catalytic subunit, p110gamma (PIK3CG), that can associate with either of two regulatory subunits, p87 (PIK3R6) and p101(PIK3R5). The regulatory subunit maintains the catalytic subunit in an inactive state. Once RTKs are activated, the regulatory subunit binds phosphorylated sites on these receptors via its SH2 domain, leading to activation of the catalytic subunit.

Gene Ontology: phosphatidylinositol 3-kinase complex, class IA (GO:0005943); 1-phosphatidylinositol-4-phosphate 3-kinase activity (GO:0035005)

Components:
PIK3R1 (Phosphatidylinositol 3-kinase regulatory subunit alpha, UniProt P27986-3), 1 copy
PIK3CB (Phosphatidylinositol 4,5-bisphosphate 3-kinase catalytic subunit beta isoform, UniProt P42338), 1 copy

Comment: PSI-XML 2.5 interaction id 1985
EC: 2.7.1.153
Rhea reactions: RHEA:21292
hu.MAP: huMAP3_05061.1
Evidence: biological system reconstruction evidence based on inference from background scientific knowledge used in manual assertion (ECO:0005547)
References: PMID 26140278, PMID 20379207, PMID 24587488